MNXR179583: RXN66-16-(NAD)

Reaction: NADH + 4alpha-hydroxymethyl-4beta-methyl-5alpha-cholest-8-en-3beta-ol + O2 = 4alpha-hydroxyformyl-4beta-methyl-5alpha-cholest-8-en-3beta-ol + NAD(+)
Not balanced or not checked.
Compounds:
- NADH (MNXM10; chebi:57945), C21H27N7O14P2, charge -2, SMILES NC(=O)C1=CN([C@@H]2O[C@H](COP(=O)([O-])OP(=O)([O-])OC[C@H]3O[C@@H](N4C=NC5=C4N=CN=C5N)[C@H](O)[C@@H]3O)[C@@H](O)[C@H]2O)C=CC1
- 4alpha-hydroxymethyl-4beta-methyl-5alpha-cholest-8-en-3beta-ol (MNXM726095; chebi:87045), C29H50O2, charge 0, SMILES CC(C)CCC[C@@H](C)[C@H]1CC[C@H]2C3=C(CC[C@]12C)[C@@]1(C)CC[C@H](O)[C@@](C)(CO)[C@@H]1CC3
- O2 (MNXM735438; chebi:15379), O2, charge 0, SMILES O=O
- 4alpha-hydroxyformyl-4beta-methyl-5alpha-cholest-8-en-3beta-ol (MNXM726079; chebi:87046), C29H48O2, charge 0, SMILES CC(C)CCC[C@@H](C)[C@H]1CC[C@H]2C3=C(CC[C@]12C)[C@@]1(C)CC[C@H](O)[C@@](C)(C=O)[C@@H]1CC3
- NAD(+) (MNXM8; chebi:57540), C21H26N7O14P2, charge -1, SMILES NC(=O)C1=CC=C[N+]([C@@H]2O[C@H](COP(=O)([O-])OP(=O)([O-])OC[C@H]3O[C@@H](N4C=NC5=C4N=CN=C5N)[C@H](O)[C@@H]3O)[C@@H](O)[C@H]2O)=C1

The same reaction in each source database:
- ModelSEED rxn31019 (RXN66-16-(NAD); reac_1218): NADH + O2 + 4alpha-hydroxymethyl-4beta-methyl-5alpha-cholesta-8-en-3beta-ol = NAD + 4alpha-formyl-4beta-methyl-5alpha-cholesta-8-en-3beta-ol
